Type: synthetic organic, approved drug

Targets:
- A1 receptor [ADORA1] (antagonist; pKi 6.2; human; PMID 14663021)
- A2A receptor [ADORA2A] (antagonist; pKi 7.0; human; PMID 14663021)
- Plasmodium falciparum purine nucleoside phosphorylase (inhibitor; pKi 5.2; plasmodium falciparum; PMID 30602534)
- VRAC (channel blocker, non-selective; human)
-  (pIC50 8.0; plasmodium falciparum nf54; [3H]-hypoxanthine incorporation; PMID 22363211)
-  (pIC50 8.4; plasmodium falciparum w2; [3H]-hypoxanthine incorporation; PMID 22363211)
-  (pIC50 8.5; plasmodium falciparum 7g8; [3H]-hypoxanthine incorporation; PMID 22363211)
-  (pIC50 8.1; plasmodium falciparum d6; [3H]-hypoxanthine incorporation; PMID 22363211)
-  (pIC50 7.8; plasmodium falciparum tm90c2a; [3H]-hypoxanthine incorporation; PMID 22363211)
-  (pIC50 8.2; plasmodium falciparum v1/s; [3H]-hypoxanthine incorporation; PMID 22363211)
-  (pIC50 8.4; plasmodium falciparum k1; [3H]-hypoxanthine incorporation; PMID 22363211)

Ligand: mefloquine